Gluconeogenesis in Saccharomyces cerevisiae (strain Lalvin EC1118 / Prise de mousse) (Baker's yeast)

Class: Carbohydrate biosynthesis

Member: L-serine dehydratase, gene SDL1, UniProt C8ZAU6, EC 4.3.1.17
  L-serine = pyruvate + NH4(+) [RHEA:19169]
  Cofactors: pyridoxal 5'-phosphate
  Location: Cytoplasm
